OptFlux repository model iAP358: Valine, Leucine and Isoleucine degradation
Organism: an organism that the file does not name
3 reactions.

- 2-oxoglutarate + L-isoleucine ⇌ 3-methyl-2-oxopentanoate + L-glutamate in the cytoplasm. bcaT, no gene assigned.
- L-leucine + 2-oxoglutarate ⇌ L-glutamate + 4-methyl-2-oxopentanoate in the cytoplasm. bcaT, no gene assigned.
- 2-oxoglutarate + L-valine ⇌ 3-methyl-2-oxobutanoate + L-glutamate in the cytoplasm. bcaT, no gene assigned.